A lipid-related gene of Arabidopsis thaliana (LIPID MAPS Proteome Database).

EC Number: 3.1.1.-
Summary: Encodes an anther-specific proline-rich protein.
Similarity: Belongs to the 'GDSL' lipolytic enzyme family. {ECO:0000305}.
Subcellular Location: Secreted {ECO:0000305}.
BioCyc pathways: triacylglycerol degradation
GO function: hydrolase activity, acting on ester bonds (IEA)
GO process: lipid catabolic process (IEA)
GO component: extracellular region (IEA)
Domains: Lipase, GDSL

The entry described above is RXF26, anther-specific proline-rich protein RXF26 (Arabidopsis thaliana).